RHEA:44768: 4-hydroxy-3-methoxy-5-polyprenylbenzoate decarboxylase

Enzyme classification: EC 4.1.1.130, 4-hydroxy-3-methoxy-5-polyprenylbenzoate decarboxylase
Equation: 4-hydroxy-3-methoxy-5-(all-trans-hexaprenyl)benzoate + H(+) = 2-methoxy-6-(all-trans-hexaprenyl)phenol + CO2
Participants:
- 4-hydroxy-3-methoxy-5-(all-trans-hexaprenyl)benzoate [3-hexaprenyl-4-hydroxy-5-methoxybenzoate]: CHEBI:57916; formula C38H55O4, charge -1; SMILES COc1cc(C(=O)[O-])cc(C/C=C(\C)CC/C=C(\C)CC/C=C(\C)CC/C=C(\C)CC/C=C(\C)CCC=C(C)C)c1O
- H(+) [hydron]: CHEBI:15378; formula H, charge 1; SMILES [H+]
- 2-methoxy-6-(all-trans-hexaprenyl)phenol [2-hexaprenyl-6-methoxyphenol]: CHEBI:1109; formula C37H56O2, charge 0; SMILES COc1cccc(C/C=C(\C)CC/C=C(\C)CC/C=C(\C)CC/C=C(\C)CC/C=C(\C)CCC=C(C)C)c1O
- CO2 [carbon dioxide]: CHEBI:16526; formula CO2, charge 0; SMILES O=C=O
Reaction SMILES (left to right): COC1=CC(C(=O)[O-])=CC(C/C=C(\C)CC/C=C(\C)CC/C=C(\C)CC/C=C(\C)CC/C=C(\C)CCC=C(C)C)=C1O.[H+]>>COC1=CC=CC(C/C=C(\C)CC/C=C(\C)CC/C=C(\C)CC/C=C(\C)CC/C=C(\C)CCC=C(C)C)=C1O.O=C=O
Status: approved, chemically balanced.
Gene Ontology function: GO:0120539 4-hydroxy-3-methoxy-5-polyprenylbenzoate decarboxylase activity
Cross-references: MetaCyc RXN3O-73; KEGG R06866
Specific form of: a 4-hydroxy-3-methoxy-5-(all-trans-polyprenyl)benzoate + H(+) = a 2-methoxy-6-(all-trans-polyprenyl)phenol + CO2 (RHEA:81179)

Enzymes curated in Swiss-Prot (4 proteins, 4 organisms):
- Saccharomyces cerevisiae (strain ATCC 204508 / S288c) (Baker's yeast): COQ4, Ubiquinone biosynthesis protein COQ4, mitochondrial (O13525; by sequence model)
- Saccharomyces cerevisiae (strain AWRI1631) (Baker's yeast): COQ4, Ubiquinone biosynthesis protein COQ4, mitochondrial (B5VG95; by sequence model)
- Saccharomyces cerevisiae (strain RM11-1a) (Baker's yeast): COQ4, Ubiquinone biosynthesis protein COQ4, mitochondrial (B3LG81; by sequence model)
- Saccharomyces cerevisiae (strain YJM789) (Baker's yeast): COQ4, Ubiquinone biosynthesis protein COQ4, mitochondrial (A6ZYG1; by sequence model)

Literature: PMID:38425362
